Organisms with evidence: Populus trichocarpa, Zea mays, Arabidopsis thaliana, Oryza sativa, Phaseolus coccineus, Pisum sativum, Spinacia oleracea
Source: PlantCyc 17.0

Reactions in order (part 1 of 2):
1. gibberellin A4 + 2-oxoglutarate + dioxygen => gibberellin A34 + succinate + CO2 (EC 1.14.11.13)
   enzyme: gibberellin 2-oxidase [Phaseolus coccineus], encoded by GA2ox1; evidence: PMID 10200325. Note: The Phaseolus coccineus GA2ox1 gene was expressed in E.coli and shown to encode for a gibberellin (GA) 2-oxidase (PcGA2OX1). Cell lysates of E.coli expressing GA2ox1 could catalyze the 2-oxidation of a variety of GAs, including GA1 and GA20; they were converted to GA8 and GA29, respectively. GA4 and GA9 were also hydroxylated to their 2β-form, respectively GA34 and GA51, which were in turn further metabolized to produce GA34-catabolite (low yield) and GA51-catabolite. GA9 and GA4 are the preferred substrates for this enzyme. GA20 is 2β-hydroxylated more efficiently than GA4 but no GA29-catabolite is detected after incubations with GA20. Overall this enzyme appears to show a preference for GAs with a C19 skeleton. This is confirmed by the observation that PcGA2OX1 will metabolize GA15 in its close lactone form but not in its open lactone form.
   enzyme: GA4 2β-hydroxylase [Triticum aestivum], encoded by GA3ox2-1; evidence: PMID 16160850. Note: The Triticum aestivum (wheat) G3ox2 gene encodes for a gibberellin (GA) 3-oxidase (TaGA3ox2). Cell lysates of E.coli expressing GA3ox2 could catalyze the 3β-hydroxylation of a broad range of GAs including a) GAs with a C19 skeleton (GA9 and GA20), b) GAs with a C20 skeleton (GA15 and GA44), and c) 2,3-unsaturated GAs (GA5 and 2,3-didehydroGA9). TaGA3ox2 showed no activity in the presence of the C20 GAs GA12, GA53, GA24, GA19 and GA25. Interestingly, although TaGA3ox2 functions mainly as a 3β-hydroxylase, it was shown to also possess 2β-hydroxylase, 2,3-desaturase, 2,3-epoxidase and even 13-hydroxylase activities. Indeed, GA9, GA20, GA5, GA15 and 2,3-dehydroGA9 were converted to a variety of substrates (see enzymatic reactions below for detail). The enzyme was purified and shown to have Km and Vmax values of 1.00 μM and 20.3 nmol.min^-1.ml^-1 (GA9) and 2.02 μM and 16.6 nmol.min^-1.ml^-1 (GA20). Note: Two more isoforms of TaGA2ox2-1 have been described which all share the same catalytic activity. They are encoded by the following genes: G-9061 and G-9062.
   enzyme: gibberellin 4 2-oxidase [Arabidopsis thaliana], encoded by GA2ox1 (AT1G78440); evidence: PMID 10200325. Note: The Arabidopsis thaliana GA2ox1 gene was expressed in E.coli and shown to encode for a gibberellin (GA) 2-oxidase (AtGA2OX1). Cell lysates of E.coli expressing GA2ox1 could catalyze the 2-oxidation of a variety of GAs, including GA1, GA4, GA9 and GA20; they were converted to GA8, GA34, GA51 and GA29, respectively. GA9 is the preferred substrate for this enzyme. GA20 is 2β-hydroxylated more efficiently than GA4 (which turns out to be a relatively poor substrate for this enzyme) but no GA29-catabolite is detected after incubations with GA20. Overall this enzyme appears to show a preference for GAs with a C19 skeleton.
   enzyme: gibberellin 4 2-oxidase [Arabidopsis thaliana], encoded by GA2ox2 (AT1G30040); evidence: PMID 10200325. Note: The Arabidopsis thaliana GA2ox2 gene was expressed in E.coli and shown to encode for a gibberellin (GA) 2-oxidase (AtGA2OX2). Cell lysates of E.coli expressing GA2ox2 could catalyze the 2-oxidation of a variety of GAs, including GA1 and GA20; they were converted to GA8 and GA29, respectively. GA4 and GA9 were also hydroxylated to their 2β-form, respectively GA34 and GA51, which were in turn further metabolized to produce GA34-catabolite (low yield) and GA51-catabolite. GA9 is the preferred substrate for this enzyme. GA20 is 2β-hydroxylated more efficiently than GA4 (which turns out to be a relatively poor substrate) but no GA29-catabolite is detected after incubations with GA20. Overall this enzyme appears to show a preference for GAs with a C19 skeleton. This is confirmed by the observation that AtGA2OX2 will metabolize the open lactone form of GA15 less efficiently than GA15 in its close lactone form.
   enzyme: gibberellin 4 2-oxidase [Arabidopsis thaliana], encoded by GA2ox4 (AT1G47990); evidence: PMID 16139211. Note: GA2ox4 is a gibberellin 2-oxidase that catalyzes the hydroxylation of C19 gibberellins.
   enzyme: gibberellin 2-oxidase [Cucurbita maxima], encoded by GA3ox1; evidence: PMID 9286114. Note: The gibberellin 2β,3β-hydroxylase (GA 2,3-OX) was first partially purified from the endosperm of Curcubita maxima. It was first demonstrated to allow the 3 -hydroxylation of GA15 into GA37, and was characterized as a 2-oxoglutarate-dependent GA 3 -hydroxylase, the activity of which was enhanced by the addition of ascorbate, Fe2+, DTT and catalase. Later, the gene encoding this protein was isolated from the endosperm of the same plant. This gene was expressed in E. coli. The recombinant gibberellin 3β-hydroxylase (GA3OX) present in the bacterial cell lysate was shown to have the 3β-hydroxylase activity previously reported with the native protein, but to also catalyze 2β-hydroxylations of GAs. Accordingly, the enzyme was renamed gibberellin 2 3 -hydroxylase. The bacterial cell lysate containing GA 2 3 -OX was used to assess the conversion efficiency of the protein towards a number of radiolabeled gibberellins (GAs). Of the various GAs tested GA15, GA24, GA25 and GA17 were found to be the best substrates for 3β-hydroxylation (GA12-aldehyde, GA12, GA9 and GA20 were also hydroxylated albeit less efficiently). Moreover, GA25, GA13, GA28 and GA4 (poorly) were 2β-hydroxylated. This demonstrates that Curcubita maxima gibberellin 2 3 -hydroxylase has a very broad susbtrate specificity. The recombinant enzyme, however, prefers substrates containing C20-alcohol, aldehyde or carboxylic acid groups, such as GA15, GA24, GA25, respectively. It catalyzes, at lower efficiency, the hydroxylation at position 2β of those GA precursors containing a C20-carboxylic acid group (GA25, GA13 and GA17). All other substrates, including C19 GAs, were only hydroxylated at the 3β position.
   enzyme: gibberellin 4 2-beta-dioxygenase [Arabidopsis thaliana], encoded by GA2ox6 (AT1G02400); evidence: PMID 18805991. Note: GA2ox6 is a 2-oxidase that targets C-19 gibberellins. It does not act on C-20 gibberellins such as GA53 in vitro.
   enzyme: GA4 2β-hydroxylase [Oryza sativa], encoded by GA3ox1; evidence: PMID 11438692, 18173378. Note: GA3ox1 is a multifunctional protein involved in gibberellin metabolism in rice. It can act as a gibberellin 3β-hydroxylase (for example, by catalyzing the conversion of gibberellin A5 to gibberellin A3)), as a 2,3-desaturase (by catalzying the transformation of gibberellin A20 to gibberellin A5), and as a gibberellin 2β-hydroxylase by catalyzing the conversion of gibberellin A1 to gibberellin A8 in vitro. It is a member of the 2-oxoglutarate-dependent dioxygenase family of proteins. GA3ox1 transcript levels are highest in unopened flowers.
   enzyme: gibberellin 2-oxidase [Oryza sativa], encoded by GA2ox1; evidence: PMID 11244129. Note: The Oryza sativa GA2ox1 gene was expressed in E.coli and shown to encode for a gibberellin (GA) 2-oxidase (OsGA2ox1). Cell lysates of E.coli expressing GA2ox1 could catalyze the 2-oxidation of a variety of GAs, including GA44, GA20, GA1, GA9 and GA4; they were converted to GA98, GA29, GA8, GA51 and GA34, respectively. Moreover, transgenic rice plants ectopically expressing GA2ox1 were shown to have elevated levels of GA8 and GA29.
   enzyme: gibberellin 4 2-oxidase [Arabidopsis thaliana], encoded by GA2ox3 (AT2G34555); evidence: PMID 10200325. Note: The Arabidopsis thaliana GA2ox3 gene was expressed in E.coli and shown to encode for a gibberellin (GA) 2-oxidase (AtGA2OX3). Cell lysates of E.coli expressing GA2ox3 could catalyze the 2-oxidation of a variety of GAs, including GA1 and GA20; they were converted to GA8 and GA29, respectively. GA4 and GA9 were also hydroxylated to their 2β-form, respectively GA34 and GA51. Whereas GA34 was further metabolized to produce GA34-catabolite (low yield), GA51 was not further oxidized. Interestingly, traces of GA8-catabolite, the product of oxidization of GA8 were also detected. GA9 and GA4 are the preferred substrates for this enzyme. GA20 is 2β-hydroxylated more efficiently than GA4 but no GA29-catabolite is detected after incubations with GA20. Overall this enzyme appears to show a preference for GAs with a C19 skeleton.
2. gibberellin A34 + 2-oxoglutarate + dioxygen => H+ + gibberellin A34-catabolite + succinate + CO2 + H2O (EC 1.14.20)
   enzyme: gibberellin 2-oxidase [Phaseolus coccineus], encoded by GA2ox1; evidence: PMID 10200325. Note: The Phaseolus coccineus GA2ox1 gene was expressed in E.coli and shown to encode for a gibberellin (GA) 2-oxidase (PcGA2OX1). Cell lysates of E.coli expressing GA2ox1 could catalyze the 2-oxidation of a variety of GAs, including GA1 and GA20; they were converted to GA8 and GA29, respectively. GA4 and GA9 were also hydroxylated to their 2β-form, respectively GA34 and GA51, which were in turn further metabolized to produce GA34-catabolite (low yield) and GA51-catabolite. GA9 and GA4 are the preferred substrates for this enzyme. GA20 is 2β-hydroxylated more efficiently than GA4 but no GA29-catabolite is detected after incubations with GA20. Overall this enzyme appears to show a preference for GAs with a C19 skeleton. This is confirmed by the observation that PcGA2OX1 will metabolize GA15 in its close lactone form but not in its open lactone form.
   enzyme: gibberellin 34 2-oxidase [Arabidopsis thaliana], encoded by GA2ox2 (AT1G30040); evidence: PMID 10200325. Note: The Arabidopsis thaliana GA2ox2 gene was expressed in E.coli and shown to encode for a gibberellin (GA) 2-oxidase (AtGA2OX2). Cell lysates of E.coli expressing GA2ox2 could catalyze the 2-oxidation of a variety of GAs, including GA1 and GA20; they were converted to GA8 and GA29, respectively. GA4 and GA9 were also hydroxylated to their 2β-form, respectively GA34 and GA51, which were in turn further metabolized to produce GA34-catabolite (low yield) and GA51-catabolite. GA9 is the preferred substrate for this enzyme. GA20 is 2β-hydroxylated more efficiently than GA4 (which turns out to be a relatively poor substrate) but no GA29-catabolite is detected after incubations with GA20. Overall this enzyme appears to show a preference for GAs with a C19 skeleton. This is confirmed by the observation that AtGA2OX2 will metabolize the open lactone form of GA15 less efficiently than GA15 in its close lactone form.
   enzyme: gibberellin 34 2-oxidase [Arabidopsis thaliana], encoded by GA2ox3 (AT2G34555); evidence: PMID 10200325. Note: The Arabidopsis thaliana GA2ox3 gene was expressed in E.coli and shown to encode for a gibberellin (GA) 2-oxidase (AtGA2OX3). Cell lysates of E.coli expressing GA2ox3 could catalyze the 2-oxidation of a variety of GAs, including GA1 and GA20; they were converted to GA8 and GA29, respectively. GA4 and GA9 were also hydroxylated to their 2β-form, respectively GA34 and GA51. Whereas GA34 was further metabolized to produce GA34-catabolite (low yield), GA51 was not further oxidized. Interestingly, traces of GA8-catabolite, the product of oxidization of GA8 were also detected. GA9 and GA4 are the preferred substrates for this enzyme. GA20 is 2β-hydroxylated more efficiently than GA4 but no GA29-catabolite is detected after incubations with GA20. Overall this enzyme appears to show a preference for GAs with a C19 skeleton.
3. gibberellin A9 + 2-oxoglutarate + dioxygen => gibberellin A51 + succinate + CO2 (EC 1.14.11.13)
   enzyme: gibberellin 2-oxidase [Phaseolus coccineus], encoded by GA2ox1; evidence: PMID 10200325. Note: The Phaseolus coccineus GA2ox1 gene was expressed in E.coli and shown to encode for a gibberellin (GA) 2-oxidase (PcGA2OX1). Cell lysates of E.coli expressing GA2ox1 could catalyze the 2-oxidation of a variety of GAs, including GA1 and GA20; they were converted to GA8 and GA29, respectively. GA4 and GA9 were also hydroxylated to their 2β-form, respectively GA34 and GA51, which were in turn further metabolized to produce GA34-catabolite (low yield) and GA51-catabolite. GA9 and GA4 are the preferred substrates for this enzyme. GA20 is 2β-hydroxylated more efficiently than GA4 but no GA29-catabolite is detected after incubations with GA20. Overall this enzyme appears to show a preference for GAs with a C19 skeleton. This is confirmed by the observation that PcGA2OX1 will metabolize GA15 in its close lactone form but not in its open lactone form.
   enzyme: gibberellin 9 2-oxidase [Arabidopsis thaliana], encoded by GA2ox1 (AT1G78440); evidence: PMID 10200325. Note: The Arabidopsis thaliana GA2ox1 gene was expressed in E.coli and shown to encode for a gibberellin (GA) 2-oxidase (AtGA2OX1). Cell lysates of E.coli expressing GA2ox1 could catalyze the 2-oxidation of a variety of GAs, including GA1, GA4, GA9 and GA20; they were converted to GA8, GA34, GA51 and GA29, respectively. GA9 is the preferred substrate for this enzyme. GA20 is 2β-hydroxylated more efficiently than GA4 (which turns out to be a relatively poor substrate for this enzyme) but no GA29-catabolite is detected after incubations with GA20. Overall this enzyme appears to show a preference for GAs with a C19 skeleton.
   enzyme: gibberellin 9 2-oxidase [Arabidopsis thaliana], encoded by GA2ox2 (AT1G30040); evidence: PMID 10200325. Note: The Arabidopsis thaliana GA2ox2 gene was expressed in E.coli and shown to encode for a gibberellin (GA) 2-oxidase (AtGA2OX2). Cell lysates of E.coli expressing GA2ox2 could catalyze the 2-oxidation of a variety of GAs, including GA1 and GA20; they were converted to GA8 and GA29, respectively. GA4 and GA9 were also hydroxylated to their 2β-form, respectively GA34 and GA51, which were in turn further metabolized to produce GA34-catabolite (low yield) and GA51-catabolite. GA9 is the preferred substrate for this enzyme. GA20 is 2β-hydroxylated more efficiently than GA4 (which turns out to be a relatively poor substrate) but no GA29-catabolite is detected after incubations with GA20. Overall this enzyme appears to show a preference for GAs with a C19 skeleton. This is confirmed by the observation that AtGA2OX2 will metabolize the open lactone form of GA15 less efficiently than GA15 in its close lactone form.
   enzyme: gibberellin 9 2-oxidase [Arabidopsis thaliana], encoded by GA2ox4 (AT1G47990); evidence: PMID 16139211. Note: GA2ox4 is a gibberellin 2-oxidase that catalyzes the hydroxylation of C19 gibberellins.
   enzyme: gibberellin 9 2-beta-dioxygenase [Arabidopsis thaliana], encoded by GA2ox6 (AT1G02400); evidence: PMID 18805991. Note: GA2ox6 is a 2-oxidase that targets C-19 gibberellins. It does not act on C-20 gibberellins such as GA53 in vitro.
   enzyme: gibberellin 2-oxidase [Oryza sativa], encoded by GA2ox1; evidence: PMID 11244129. Note: The Oryza sativa GA2ox1 gene was expressed in E.coli and shown to encode for a gibberellin (GA) 2-oxidase (OsGA2ox1). Cell lysates of E.coli expressing GA2ox1 could catalyze the 2-oxidation of a variety of GAs, including GA44, GA20, GA1, GA9 and GA4; they were converted to GA98, GA29, GA8, GA51 and GA34, respectively. Moreover, transgenic rice plants ectopically expressing GA2ox1 were shown to have elevated levels of GA8 and GA29.
   enzyme: gibberellin 9 2-oxidase [Arabidopsis thaliana], encoded by GA2ox3 (AT2G34555); evidence: PMID 10200325. Note: The Arabidopsis thaliana GA2ox3 gene was expressed in E.coli and shown to encode for a gibberellin (GA) 2-oxidase (AtGA2OX3). Cell lysates of E.coli expressing GA2ox3 could catalyze the 2-oxidation of a variety of GAs, including GA1 and GA20; they were converted to GA8 and GA29, respectively. GA4 and GA9 were also hydroxylated to their 2β-form, respectively GA34 and GA51. Whereas GA34 was further metabolized to produce GA34-catabolite (low yield), GA51 was not further oxidized. Interestingly, traces of GA8-catabolite, the product of oxidization of GA8 were also detected. GA9 and GA4 are the preferred substrates for this enzyme. GA20 is 2β-hydroxylated more efficiently than GA4 but no GA29-catabolite is detected after incubations with GA20. Overall this enzyme appears to show a preference for GAs with a C19 skeleton.
   enzyme: gibberellin 2-oxidase [Spinacia oleracea], encoded by GA2ox2; evidence: PMID 12481092. Note: The Spinacia oleracea GA2ox2 gene was expressed in E.coli and shown to encode for a gibberellin (GA) 2-oxidase (SoGA2OX2). Cell lysates of E.coli expressing GA2ox2 could catalyze the 2β-hydroxylation of C19 GAs such as GA1, GA9 and GA20. Those three GAs were shown to be hydroxylated respectively into GA4, GA51, and GA29.
4. gibberellin A51 + 2-oxoglutarate + dioxygen => H+ + gibberellin A51-catabolite + succinate + CO2 + H2O (EC 1.14.20)
   enzyme: gibberellin 2-oxidase [Phaseolus coccineus], encoded by GA2ox1; evidence: PMID 10200325. Note: The Phaseolus coccineus GA2ox1 gene was expressed in E.coli and shown to encode for a gibberellin (GA) 2-oxidase (PcGA2OX1). Cell lysates of E.coli expressing GA2ox1 could catalyze the 2-oxidation of a variety of GAs, including GA1 and GA20; they were converted to GA8 and GA29, respectively. GA4 and GA9 were also hydroxylated to their 2β-form, respectively GA34 and GA51, which were in turn further metabolized to produce GA34-catabolite (low yield) and GA51-catabolite. GA9 and GA4 are the preferred substrates for this enzyme. GA20 is 2β-hydroxylated more efficiently than GA4 but no GA29-catabolite is detected after incubations with GA20. Overall this enzyme appears to show a preference for GAs with a C19 skeleton. This is confirmed by the observation that PcGA2OX1 will metabolize GA15 in its close lactone form but not in its open lactone form.
   enzyme: gibberellin 51 2-oxidase [Arabidopsis thaliana], encoded by GA2ox2 (AT1G30040); evidence: PMID 10200325. Note: The Arabidopsis thaliana GA2ox2 gene was expressed in E.coli and shown to encode for a gibberellin (GA) 2-oxidase (AtGA2OX2). Cell lysates of E.coli expressing GA2ox2 could catalyze the 2-oxidation of a variety of GAs, including GA1 and GA20; they were converted to GA8 and GA29, respectively. GA4 and GA9 were also hydroxylated to their 2β-form, respectively GA34 and GA51, which were in turn further metabolized to produce GA34-catabolite (low yield) and GA51-catabolite. GA9 is the preferred substrate for this enzyme. GA20 is 2β-hydroxylated more efficiently than GA4 (which turns out to be a relatively poor substrate) but no GA29-catabolite is detected after incubations with GA20. Overall this enzyme appears to show a preference for GAs with a C19 skeleton. This is confirmed by the observation that AtGA2OX2 will metabolize the open lactone form of GA15 less efficiently than GA15 in its close lactone form.
5. gibberellin A20 + 2-oxoglutarate + dioxygen => gibberellin A29 + succinate + CO2 (EC 1.14.11.13)
   enzyme: gibberellin 2-oxidase [Phaseolus coccineus], encoded by GA2ox1; evidence: PMID 10200325. Note: The Phaseolus coccineus GA2ox1 gene was expressed in E.coli and shown to encode for a gibberellin (GA) 2-oxidase (PcGA2OX1). Cell lysates of E.coli expressing GA2ox1 could catalyze the 2-oxidation of a variety of GAs, including GA1 and GA20; they were converted to GA8 and GA29, respectively. GA4 and GA9 were also hydroxylated to their 2β-form, respectively GA34 and GA51, which were in turn further metabolized to produce GA34-catabolite (low yield) and GA51-catabolite. GA9 and GA4 are the preferred substrates for this enzyme. GA20 is 2β-hydroxylated more efficiently than GA4 but no GA29-catabolite is detected after incubations with GA20. Overall this enzyme appears to show a preference for GAs with a C19 skeleton. This is confirmed by the observation that PcGA2OX1 will metabolize GA15 in its close lactone form but not in its open lactone form.
   enzyme: gibberellin 20 2-oxidase [Arabidopsis thaliana], encoded by GA2ox1 (AT1G78440); evidence: PMID 10200325. Note: The Arabidopsis thaliana GA2ox1 gene was expressed in E.coli and shown to encode for a gibberellin (GA) 2-oxidase (AtGA2OX1). Cell lysates of E.coli expressing GA2ox1 could catalyze the 2-oxidation of a variety of GAs, including GA1, GA4, GA9 and GA20; they were converted to GA8, GA34, GA51 and GA29, respectively. GA9 is the preferred substrate for this enzyme. GA20 is 2β-hydroxylated more efficiently than GA4 (which turns out to be a relatively poor substrate for this enzyme) but no GA29-catabolite is detected after incubations with GA20. Overall this enzyme appears to show a preference for GAs with a C19 skeleton.
   enzyme: gibberellin 20 2-oxidase [Arabidopsis thaliana], encoded by GA2ox2 (AT1G30040); evidence: PMID 10200325. Note: The Arabidopsis thaliana GA2ox2 gene was expressed in E.coli and shown to encode for a gibberellin (GA) 2-oxidase (AtGA2OX2). Cell lysates of E.coli expressing GA2ox2 could catalyze the 2-oxidation of a variety of GAs, including GA1 and GA20; they were converted to GA8 and GA29, respectively. GA4 and GA9 were also hydroxylated to their 2β-form, respectively GA34 and GA51, which were in turn further metabolized to produce GA34-catabolite (low yield) and GA51-catabolite. GA9 is the preferred substrate for this enzyme. GA20 is 2β-hydroxylated more efficiently than GA4 (which turns out to be a relatively poor substrate) but no GA29-catabolite is detected after incubations with GA20. Overall this enzyme appears to show a preference for GAs with a C19 skeleton. This is confirmed by the observation that AtGA2OX2 will metabolize the open lactone form of GA15 less efficiently than GA15 in its close lactone form.
   enzyme: gibberellin 20 2-oxidase [Arabidopsis thaliana], encoded by GA2ox4 (AT1G47990); evidence: PMID 16139211. Note: GA2ox4 is a gibberellin 2-oxidase that catalyzes the hydroxylation of C19 gibberellins.
   enzyme: gibberellin 20 2-beta-dioxygenase [Arabidopsis thaliana], encoded by GA2ox6 (AT1G02400); evidence: PMID 18805991. Note: GA2ox6 is a 2-oxidase that targets C-19 gibberellins. It does not act on C-20 gibberellins such as GA53 in vitro.
   enzyme: gibberellin 2-oxidase [Oryza sativa], encoded by GA2ox3; evidence: PMID 12736788, 11244129. Note: The Oryza sativa GA2ox3 gene was expressed in E.coli and shown to encode for a gibberellin (GA) 2-oxidase. Cell lysates of E.coli expressing GA2ox3 could catalyze the 2-oxidation of a variety of GAs, including GA20 and GA1 to GA29 and GA8, respectively; GA29 was further metabolized to GA29-catabolite (whereas GA8-catabolite was not observed). Moreover, transgenic rice plants ectopically expressing GA2ox3 were shown to have elevated levels of GA8 and GA29 (corresponding to an inactivation of GA1 and GA20). The expression of this gene is regulated by biologically active GA in a feed-forward manner. Study of the amino acid structure of the protein suggests that it contains a Fe2+-binding site.
   enzyme: gibberellin 2-oxidase [Oryza sativa], encoded by GA2ox1; evidence: PMID 11244129. Note: The Oryza sativa GA2ox1 gene was expressed in E.coli and shown to encode for a gibberellin (GA) 2-oxidase (OsGA2ox1). Cell lysates of E.coli expressing GA2ox1 could catalyze the 2-oxidation of a variety of GAs, including GA44, GA20, GA1, GA9 and GA4; they were converted to GA98, GA29, GA8, GA51 and GA34, respectively. Moreover, transgenic rice plants ectopically expressing GA2ox1 were shown to have elevated levels of GA8 and GA29.
   enzyme: gibberellin 20 2-oxidase [Arabidopsis thaliana], encoded by GA2ox3 (AT2G34555); evidence: PMID 10200325. Note: The Arabidopsis thaliana GA2ox3 gene was expressed in E.coli and shown to encode for a gibberellin (GA) 2-oxidase (AtGA2OX3). Cell lysates of E.coli expressing GA2ox3 could catalyze the 2-oxidation of a variety of GAs, including GA1 and GA20; they were converted to GA8 and GA29, respectively. GA4 and GA9 were also hydroxylated to their 2β-form, respectively GA34 and GA51. Whereas GA34 was further metabolized to produce GA34-catabolite (low yield), GA51 was not further oxidized. Interestingly, traces of GA8-catabolite, the product of oxidization of GA8 were also detected. GA9 and GA4 are the preferred substrates for this enzyme. GA20 is 2β-hydroxylated more efficiently than GA4 but no GA29-catabolite is detected after incubations with GA20. Overall this enzyme appears to show a preference for GAs with a C19 skeleton.
   enzyme: gibberellin 2-oxidase [Pisum sativum], encoded by GA2ox1; evidence: PMID 16181493, 10417727. Note: The Pisum sativum GA2ox1 gene was expressed in E.coli and shown to encode for a gibberellin (GA) 2-oxidase (PsGA2OX1). Cell lysates of E.coli expressing GA2ox1 could catalyze the 2β-hydroxylation of GA20 and GA1 to GA29 and GA8, respectively. An earlier study also showed that this enzyme further catalyzes the conversion of GA29 and GA8 to GA29-catabolite and GA8-catabolite. Both products are poorly metabolized to the extend that GA8-catabolite was, at most, a minor product. The enzyme was purified and shown to have a Km and Vmax values of 0.024 μM and 4.4 pkat.mg^-1 (GA20).
   enzyme: gibberellin 2-oxidase [Spinacia oleracea], encoded by GA2ox2; evidence: PMID 12481092. Note: The Spinacia oleracea GA2ox2 gene was expressed in E.coli and shown to encode for a gibberellin (GA) 2-oxidase (SoGA2OX2). Cell lysates of E.coli expressing GA2ox2 could catalyze the 2β-hydroxylation of C19 GAs such as GA1, GA9 and GA20. Those three GAs were shown to be hydroxylated respectively into GA4, GA51, and GA29.
   enzyme: gibberellin 2-oxidase [Spinacia oleracea], encoded by GA2ox1; evidence: PMID 12481092. Note: The Spinacia oleracea GA2ox1 gene was expressed in E.coli and shown to encode for a gibberellin (GA) 2-oxidase (SoGA2OX1). Cell lysates of E.coli expressing GA2ox1 could catalyze the 2β-hydroxylation of C19 GAs such as GA1, GA9 and GA20, but also that of C20 GA53. Those four GAs were shown to be hydroxylated respectively into GA8, GA51, GA29 and GA97. Additionally, GA29 was further metabolized to form a product tentatively identified as GA29-catabolite.

Pathway name: gibberellin inactivation I (2β-hydroxylation) (part 1 of 2)

Identifier: PWY-102
Pathway class: Gibberellin Degradation; Gibberellin Inactivation; Metabolic Clusters
Expected taxonomic range: Viridiplantae; Bacteria; Fungi
References: PMID 19567707, 12857810, 10200325, 5638147, 12475622

Summary:
General information: At the time of this review, over 130 fully characterized gibberellins (starting with GA1 [PMID 5638147]) have been identified in more than a hundred vascular plant species, seven bacteria and seven fungi [PMID 11986764]. Of these gibberellins only a few have biological activity. Many of the GAs identified early in the history of the discovery of these hormones are the ones which possess the highest biological activity. These include GA1, GA3, GA4, GA5, GA6 and GA7. GA1 is the most active GA for stem elongation in Zea mays and Pisum sativum, while GA4 is the most active GA in Cucurbitaceae and in Arabidopsis thaliana. GA3 (gibberellic acid), on the other hand, has been identified in more than 40 plants and is the major GA in the fungus Gibberella fujikuroi. GA3 is used commercially to promote seed germination, stem elongation and fruit growth. In Lolium, GA5 and GA6 have been shown to enhance flowering, whilst GA1 and GA4 enhanced stem elongation [PMID 12475622]. Gibberellins are diterpenes which, in higher plants, are synthesized in the plastids from glyceraldehyde-3-phosphate and pyruvate via the isopentenyl diphosphate (IPP). They all have either 19 or 20 carbon units grouped into either four or five ring systems (see C20 skeleton and C19 skeleton, respectively). The fifth ring is a lactone ring. GAs containing a tetracyclic ent-gibberellane structure (C20 skeleton) are called C20-GAs, whereas GAs containing a pentacyclic 20-nor-ent-gibberellane structure (C19 skeleton) are called C19-GAs. C20-GAs do not usually have biological activity but can be metabolized to active C19-GAs (note that not all C19-GAs are bioactive). Gibberellins are believed to be synthesized in young tissues of the shoot and also the developing seed. It is uncertain whether young root tissues also produce gibberellins. There is also some evidence that leaves may be the source of some biosynthesis. Active gibberellins show many physiological effects, each depending on the type of gibberellin present as well as the species of plant. Some of the physiological processes stimulated by gibberellins are: i) stimulation of stem elongation by stimulating cell division and elongation, ii) stimulation of bolting/flowering in response to long days, iii) interruption of seed dormancy in plants requiring stratification or light to induce germination, iv) stimulation of enzyme production (α-amylases) in germinating cereal grains for mobilization of seed reserves, v) induction of maleness in dioecious flowers (sex expression), vi) parthenocarpic (seedless) fruit development, and vii) delay of senescence in leaves and citrus fruits. Certain commercial chemicals which are used to stunt growth do so in part because they block the synthesis of gibberellins. Some of these chemicals are phosphon D, amo-1618, cycocel, ancymidol and paclobutrazol (more inhibitors of GA biosynthesis can be found in ). During active growth, the plant will maintain gibberellin homeostasis by metabolizing most gibberellins by rapid hydroxylation to inactive conjugates. Active gibberellin A3 is degraded much slower which helps to explain the symptoms observed in the disease bakanae caused by the rice pathogen Gibberella fujikuroi. This pathogen produces large amounts of GA3 which it secretes. Inactive conjugates might be stored or translocated via the phloem and xylem before their release (activation) at the proper time and in the proper tissue. This pathway and its enzymes: The irreversible deactivation of GAs is achieved by 2β-hydroxylation of the active form. This reaction is performed by dioxygenases known as gibberellin 2-oxidases (GA 2-oxidases) which are essential for effective regulation of GA concentration in planta. In some tissues such as the cotyledons and the testae of some developing seeds, 2β-hydroxylation is pushed further to form a ketone, hence giving rise to compounds known as 'GA-catabolites'. These catabolites appear as dicarboxylic acids with an open lactone ring. It has however been postulated that this open form might be artefactual and the result of the analytical procedure. Study of recombinant GA 2-oxidases expressed in E.coli showed that ketone formation is relatively inefficient and only occurs when the enzymes is present at high concentrations. Deactivation of gibberellins by 2β-hydroxylation is not observed in Gibberella fujikuroi.
